Leloir Pathway (PW002397)

Organism: Saccharomyces cerevisiae S288C
Source: YMDB

Proteins:
Phosphoglucomutase-2 (PGM2, YMR105C, P37012); Phosphoglucomutase-1 (PGM1, YKL127W, P33401); Probable UTP--glucose-1-phosphate uridylyltransferase (YHL012W, P38709); Protein GAL3 (GAL3, YDR009W, P13045)

Metabolites:
Galactose 1-phosphate; D-Galactose; Adenosine triphosphate; Uridine diphosphate glucose; Glucose 1-phosphate; Uridine 5'-diphosphate; Uridine triphosphate; UDP-D-glucose; UDP-D-galactose; hydron; ADP; Glucose 6-phosphate; alpha-D-glucose 1-phosphate; Beta-D-Galactose

Reactions of these enzymes among the pathway's metabolites:
1. Glucose 1-phosphate => Glucose 6-phosphate; enzyme: Phosphoglucomutase-2 (PGM2), Phosphoglucomutase-1 (PGM1)
2. Glucose 1-phosphate + Uridine triphosphate => Uridine diphosphate glucose + Pyrophosphate; enzyme: Probable UTP--glucose-1-phosphate uridylyltransferase (P38709)